A drug

Properties:
* Formula: C22H27NO2. HCl
* Exact mass: 373.1809
* Mol weight: 373.91
* Source: Lobelia inflata

Efficacy:
* Respiratory stimulant

Pathways of the targets:
* Neuroactive ligand-receptor interaction (hsa04080)
* Cholinergic synapse (hsa04725)

Class:
* Neuropsychiatric agent
* DG01571  Nicotinic cholinergic receptor partial agonist

The drug described above: Lobeline hydrochloride (JAN)
KEGG drug D02202

Classification:
* Drug groups > Neuropsychiatric agent > DG01571  Nicotinic cholinergic receptor partial agonist > DG01287  Lobeline
* Target-based classification of drugs > Ion channels > Ligand-gated ion channels > Acetylcholine (nicotinic) > CHRN

Comment:
* Chemical structure group: DG01287

Cross-references:
* CAS: 134-63-4
* PubChem: 7849262
* ChEBI: 234117
* LigandBox: D02202
* J-GLOBAL: J237.306H
